ITGA4-ITGB1-THBS2 complex
Homo sapiens, CORUM

Synonyms: integrin complex
Functions: cell adhesion
Purification: affinity chromatography technology
Reference: PMID 11980922

Subunits (3):
- ITGA4 (integrin subunit alpha 4): Integrin alpha-4
- ITGB1 (integrin subunit beta 1): Integrin beta-1
- THBS2 (thrombospondin 2): Thrombospondin-2
